Reaction: ATP + UDP-N-acetylmuramoyl-L-alanyl-D-glutamyl-L-lysine + D-Alanyl-D-threonine <-> ADP + Phosphate + UDP-N-acetylmuramoyl-L-alanyl-D-glutamyl-L-lysyl-D-alanyl-D-threonine (SABIO-RK)

Enterococcus faecalis: D-alanine---D-alanine ligase (EC 6.3.2.4). Source: ENZYMATIC SYNTHESIS OF ANALOGS OF THE CELL-WALL PRECURSOR. I. KINETICS AND SPECIFICITY OF URIDINE DIPHOSPHO-N-ACETYLMURAMYL-L-ALANYL-D-GLUTAMYL-L-LYSINE:D-ALANYL-D-ALANINE LIGASE (ADENOSINE DIPHOSPHATE) FROM STREPTOCOCCUS FAECALIS R (PMID 14285229).
  - D-Alanyl-D-threonine + UDP-N-acetylmuramoyl-L-alanyl-D-glutamyl-L-lysine + ATP => ADP + UDP-N-acetylmuramoyl-L-alanyl-D-glutamyl-L-lysyl-D-alanyl-D-threonine + Phosphate; rate law Michaelis-Menten; pH 7.6, 37 °C; concentration(UDP-N-acetylmuramoyl-L-alanyl-D-glutamyl-L-lysine) 0.0001 M, concentration(D-Alanyl-D-threonine) 7e-05 to 0.0013 M, concentration(unknown compound) 0.0047 mg/ml, Km(D-Alanyl-D-threonine) 0.0033 M, concentration(ATP) 0.001 M
  - ATP + D-Alanyl-D-threonine + UDP-N-acetylmuramoyl-L-alanyl-D-glutamyl-L-lysine => Phosphate + UDP-N-acetylmuramoyl-L-alanyl-D-glutamyl-L-lysyl-D-alanyl-D-threonine + ADP; inhibited by D-Alanyl-D-alanine; rate law Competitive inhibition; pH 7.6, 37 °C; Km(D-Alanyl-D-alanine) 0.00016 M, concentration(ATP) 0.001 M, concentration(UDP-N-acetylmuramoyl-L-alanyl-D-glutamyl-L-lysine) 0.0001 M, Km(D-Alanyl-D-threonine) 0.0027 M